Flavonoid biosynthesis in Malus domestica (Apple) (Pyrus malus)

Class: Secondary metabolite biosynthesis

Member: Chalcone synthase, gene CHS, UniProt P30078, EC 2.3.1.74
  (E)-4-coumaroyl-CoA + 3 malonyl-CoA + 3 H(+) = 2',4,4',6'-tetrahydroxychalcone + 3 CO2 + 4 CoA [RHEA:11128]
  Function: The primary product of this enzyme is 4,2',4',6'-tetrahydroxychalcone (also termed naringenin-chalcone or chalcone) which can under specific conditions spontaneously isomerize into naringenin.
Member: Flavonol synthase/flavanone 3-hydroxylase, gene FLS, UniProt Q9XHG2, EC 1.14.11.9, 1.14.20.6
  a (2R,3R)-dihydroflavonol + 2-oxoglutarate + O2 = a flavonol + succinate + CO2 + H2O [RHEA:21088]
  a (2S)-flavan-4-one + 2-oxoglutarate + O2 = a (2R,3R)-dihydroflavonol + succinate + CO2 [RHEA:18621]
  Cofactors: Fe cation, L-ascorbate
  Location: Cytoplasm
Member: Naringenin,2-oxoglutarate 3-dioxygenase, UniProt Q06942, EC 1.14.11.9
  a (2S)-flavan-4-one + 2-oxoglutarate + O2 = a (2R,3R)-dihydroflavonol + succinate + CO2 [RHEA:18621]
  Cofactors: Fe(2+), L-ascorbate
